Organism: Picosynechococcus sp. (strain ATCC 27264 / PCC 7002 / PR-6) (Agmenellum quadruplicatum)

Sub-pathway: riboflavin from 2-hydroxy-3-oxobutyl phosphate and 5-amino-6-(D-ribitylamino)uracil
Step 1 of 2: 6,7-dimethyl-8-ribityllumazine synthase, gene ribH (SYNPCC7002_A0136), UniProt B1XLJ1, EC 2.5.1.78
  (2S)-2-hydroxy-3-oxobutyl phosphate + 5-amino-6-(D-ribitylamino)uracil = 6,7-dimethyl-8-(1-D-ribityl)lumazine + phosphate + 2 H2O + H(+) [RHEA:26152]
  Function: Catalyzes the formation of 6,7-dimethyl-8-ribityllumazine by condensation of 5-amino-6-(D-ribitylamino)uracil with 3,4-dihydroxy-2-butanone 4-phosphate. This is the penultimate step in the biosynthesis of riboflavin.
  Evidence for the pathway: by sequence model

Pathway: riboflavin biosynthesis (cofactor biosynthesis) in Picosynechococcus sp. (strain ATCC 27264 / PCC 7002 / PR-6) (Agmenellum quadruplicatum).
